# argininosuccinate lyase (Argininosuccinate lyase, chloroplastic, At5g10920, UniProt Q9LEU8)

Organism: Arabidopsis thaliana
EC: 4.3.2.1

## Reactions catalysed
Argininosuccinic acid => Fumaric acid + L-Arginine